A compound

Properties
  Formula: C18H15N3
  Exact mass: 273.1266
  Mol weight: 273.33

Name of this compound: 8-Allyl-2-phenyl-8H-1,3a,8-triaza-cyclopenta[a]indene
KEGG compound C11565

Cross-references
  PubChem: 13730
  NIKKAJI: J1.679.145H
